Nitric oxide reduction in Escherichia coli O45:K1 (strain S88 / ExPEC)

Class: Nitrogen metabolism

Member: Anaerobic nitric oxide reductase transcription regulator NorR, gene norR (ECS88_2972), UniProt B7MKH8
  Function: Required for the expression of anaerobic nitric oxide (NO) reductase, acts as a transcriptional activator for at least the norVW operon. Activation also requires sigma-54.
  Evidence for the pathway: by sequence model
Member: Nitric oxide reductase FlRd-NAD(+) reductase, gene norW (ECS88_2974), UniProt B7MKI0, EC 1.18.1.-
  2 reduced [nitric oxide reductase rubredoxin domain] + NAD(+) + H(+) = 2 oxidized [nitric oxide reductase rubredoxin domain] + NADH [RHEA:42960]
  Cofactors: FAD
  Location: Cytoplasm
  Function: One of at least two accessory proteins for anaerobic nitric oxide (NO) reductase. Reduces the rubredoxin moiety of NO reductase.
  Evidence for the pathway: by sequence model
